PKP3: innate immunity interactions
Curated in InnateDB. Organism: Homo sapiens.

- CTNNA3 physically associates with PKP3 (physical association). two hybrid, PMID 17535849
- EEB physically associates with PKP3 (physical association). anti bait coimmunoprecipitation, epithelial cell, prostate gland, PMID 24457600